Histone H2A type 2-A (gene HIST2H2AA3, UniProt Q6FI13, HMDBP07729, locus 1q21.2); also called Histone H2A.2, Histone H2A/o

Organism: Homo sapiens
Location: Nucleus; Chromosome
General function: Involved in DNA binding
Specific function: Core component of nucleosome. Nucleosomes wrap and compact DNA into chromatin, limiting DNA accessibility to the cellular machineries which require DNA as a template. Histones thereby play a central role in transcription regulation, DNA repair, DNA replication and chromosomal stability. DNA accessibility is regulated via a complex set of post-translational modifications of histones, also called histone code, and nucleosome remodeling
Domains: Histone (PF00125)

Associated metabolites:
Calcium

Gene Ontology:
Component: membrane-bounded organelle; protein-dna complex; nucleosome; nucleus; intracellular membrane-bounded organelle; organelle; macromolecular complex
Function: binding; nucleic acid binding; dna binding
Process: chromatin organization; chromosome organization; organelle organization; nucleosome assembly; cellular component organization at cellular level; nucleosome organization; cellular process

References:
PMID 14702039, PMID 15489334, PMID 16710414, PMID 19203578, PMID 15010469, PMID 18001824, PMID 18001825, PMID 19203579, PMID 12408966, PMID 15078818, PMID 15386022, PMID 15823041, PMID 16359901, PMID 16702407, PMID 16457589, PMID 16319397, PMID 8179821